Regulated entity: HMGCS2
Type: protein
Organism: Homo sapiens
Identifier: P54868
Protein name: Hydroxymethylglutaryl-CoA synthase, mitochondrial

Curated causal relations that act on it:
- SIRT5 (NAD-dependent protein deacylase sirtuin-5, mitochondrial) up-regulates the activity of HMGCS2 by post translational modification at Lys310 (PFCKMVQkSLARLMF), Lys83 (YNNVEAGkYTVGLGQ).
  Evidence (PMID 24315375; Homo sapiens, HEK-293 cell; desuccinylation): We demonstrate that SIRT5 regu-lates succinylation of the rate-limiting ketogenicenzyme 3-hydroxy-3-methylglutaryl-CoA synthase 2(HMGCS2) both in vivo and in vitro. Succinylation of Lysine Residues within the SubstrateBinding Pocket Inhibits HMGCS2 Activity Here, we use a label-freequantitative proteomic approach to characterizethe lysine succinylome in liver mitochondria and itsregulation by the desuccinylase SIRT5